Ribosomal biogenesis factors
Organism: Homo sapiens
Source: HGNC, mainclass

Members (35):
AK6, BRIX1, BUD23, DIMT1, EFL1, EIF6, MRTO4, NAF1, NIP7, NOB1, NOP53, NSA2, PARN, PNO1, RBIS, RIOK1, RIOK2, RIOK3, RRP1, RRP12, RRP15, RRP1B, RRP36, RRP7A, RRP8, RRP9, RRS1, SBDS, SLX9, TCOF1, TSR1, TSR2, TSR3, URB1, URB2